Uracil nucleotide/cysteinyl leukotriene receptor (gene GPR17, UniProt Q6NS65, HMDBP12811); also called UDP/CysLT receptor, G-protein coupled receptor 17

Organism: Mus musculus
Specific function: Dual specificity receptor for uracil nucleotides and cysteinyl leukotrienes (CysLTs). Signals through G(i) and inhibition of adenylyl cyclase. May mediate brain damage by nucleotides and CysLTs following ischemia (By similarity).
Domains: 7tm_1 (PF00001)

Associated metabolites
Cysteinyl

Gene Ontology
Biological process: oligodendrocyte differentiation; positive regulation of Rho protein signal transduction; elevation of cytosolic calcium ion concentration involved in phospholipase C-activating G-protein coupled signaling pathway; negative regulation of inflammatory response to antigenic stimulus
Cellular component: integral to plasma membrane
Molecular function: G protein-coupled receptor activity; receptor serine/threonine kinase binding

References
PMID 15489334, PMID 12679517